Organism: Homo sapiens
Category: Metabolite Pathway / Drug Action

Compounds and other labels in the diagram:
Sulfadiazine

Pathway: Sulfadiazine Drug Metabolism Action Pathway (SMP0142817, PW144485)